RHEA:46688: (25S)-3-oxocholest-4-en-26-oyl-CoA + A = 3-oxo-cholest-4,24-dien-26-oyl-CoA + AH2

Left side:
- (25S)-3-oxocholest-4-en-26-oyl-CoA [(25S)-3-oxocholest-4-en-26-oyl-CoA(4−)]: CHEBI:83819; formula C48H72N7O18P3S, charge -4; SMILES C[C@H](CCC[C@H](C)C(=O)SCCNC(=O)CCNC(=O)[C@H](O)C(C)(C)COP(=O)([O-])OP(=O)([O-])OC[C@H]1O[C@@H](n2cnc3c(N)ncnc32)[C@H](O)[C@@H]1OP(=O)([O-])[O-])[C@H]1CC[C@H]2[C@@H]3CCC4=CC(=O)CC[C@]4(C)[C@H]3CC[C@]12C
- A [hydrogen acceptor]: CHEBI:13193; formula R, charge 0; SMILES *
Right side:
- 3-oxo-cholest-4,24-dien-26-oyl-CoA [3-oxocholesta-4,24-dien-26-oyl-CoA(4−)]: CHEBI:86414; formula C48H70N7O18P3S, charge -4; SMILES CC(=CCC[C@@H](C)[C@H]1CC[C@H]2[C@@H]3CCC4=CC(=O)CC[C@]4(C)[C@H]3CC[C@]12C)C(=O)SCCNC(=O)CCNC(=O)[C@H](O)C(C)(C)COP(=O)([O-])OP(=O)([O-])OC[C@H]1O[C@@H](n2cnc3c(N)ncnc32)[C@H](O)[C@@H]1OP(=O)([O-])[O-]
- AH2 [hydrogen donor]: CHEBI:17499; formula H2R, charge 0; SMILES [H]*[H]
Reaction SMILES (left to right): [H][C@@]12CCC3=CC(=O)CC[C@]3(C)[C@@]1([H])CC[C@@]1(C)[C@@]2([H])CC[C@]1([H])[C@]([H])(C)CCC[C@H](C)C(=O)SCCNC(=O)CCNC(=O)[C@H](O)C(C)(C)COP(=O)([O-])OP(=O)([O-])OC[C@H]1O[C@@H](N2C=NC3=C2N=CN=C3N)[C@H](O)[C@@H]1OP(=O)([O-])[O-].*>>[H][C@@]12CCC3=CC(=O)CC[C@]3(C)[C@@]1([H])CC[C@@]1(C)[C@@]2([H])CC[C@]1([H])[C@]([H])(C)CCC=C(C)C(=O)SCCNC(=O)CCNC(=O)[C@H](O)C(C)(C)COP(=O)([O-])OP(=O)([O-])OC[C@H]1O[C@@H](N2C=NC3=C2N=CN=C3N)[C@H](O)[C@@H]1OP(=O)([O-])[O-].[H]*[H]
Status: approved, chemically balanced.

Enzymes curated in Swiss-Prot (2 proteins, 1 organisms):
- Mycobacterium tuberculosis (strain ATCC 25618 / H37Rv): fadE27, Acyl-CoA dehydrogenase FadE27 (I6Y3Q0; experimental; PMID:26161441); fadE26, Acyl-CoA dehydrogenase FadE26 (I6YCA3; experimental; PMID:26161441)

Literature: PMID:26161441
